compound 50 [PMID: 24313754]
Type: synthetic organic

Targets:
- bromodomain containing 9 [BRD9] (inhibitor, inhibition; pIC50 6.5; human; PMID 24313754)
- CECR2 histone acetyl-lysine reader [CECR2] (inhibitor, inhibition; pIC50 6.8; human; PMID 24313754)
- CREB binding lysine acetyltransferase [CREBBP] (inhibitor, inhibition; pIC50 6.2; human; PMID 24313754)